MNXR172785: reaction in the MetaNetX namespace

Reaction: L-erythrose + H(+) + NADPH = erythritol + NADP(+)
Mass and charge balanced.
EC numbers: 1.1.1

The same reaction in each source database:
- SABIO-RK 14992: H+ + NADPH + Erythrose = NADP+ + Erythritol
